torbafylline
Rattus norvegicus, Comparative Toxicogenomics Database, MeSH C061298

Interactions in context:
- torbafylline inhibits the reaction [Lipopolysaccharides results in increased expression of TNF protein] (PMID 11772390)
